Pathway: AMP biosynthesis via de novo pathway
Organism: Limosilactobacillus reuteri subsp. reuteri (strain JCM 1112) (Lactobacillus reuteri)

Class: Purine metabolism

Sub-pathway: AMP from IMP
Step 1 of 2: Adenylosuccinate synthetase, gene purA (LAR_0066), UniProt B2G550, EC 6.3.4.4
  IMP + L-aspartate + GTP = N(6)-(1,2-dicarboxyethyl)-AMP + GDP + phosphate + 2 H(+) [RHEA:15753]
  Cofactors: Mg(2+)
  Location: Cytoplasm
  Evidence for the pathway: by sequence model
